Entry, egress and vertical transmission of SARS-CoV-2
Entry, egress and vertical transmission of SARS-CoV-2. Hui Zhang, et al. J Mol Cell Biol. 2021 Mar;13(3):168-174. PMC8108610, F1

Schematic illustration of the replication cycle of SARS-CoV-2. The entry of SARS-CoV-2 into host cells starts with the binding of S proteins with the receptor ACE2. The host cell surface protease TMPRSS2 activates S protein, which triggers fusion of the viral and host plasma membranes. SARS-CoV-2 can also enter the cell via endocytosis. In this pathway, the fusion of viral and lysosomal membranes is triggered by cathepsins. The autoproteolytic cleavage of viral polyproteins pp1a and pp1ab generates 16 Nsps with various functions. The RTCs anchor on DMVs, which appear to originate from the ER. The viral RNAs are stored in DMVs and transported to the cytosol for translation or viral assembly via double-membrane–spanning pores. Viral particles are assembled in the ER and/or ERGIC. The virions traffic to late endosomes/lysosomes and egress via the lysosomal exocytosis pathway.

Candidate Homo sapiens genes, from OCR of the figure and alias matching: TMPRSS2, ACE2, PPIA
